Pathway figure: Gene networks analysis for all traits in Holstein cows
Paper: Identification of candidate gene networks affecting the number of somatic cells count and milk production in Iranian Holstein cows using Genome-wide association study. Narges Maddahi, et al. Sci Rep. 2025;15(NA). PMC12402163, F7
Text mining of the figure suggests these Homo sapiens genes: CLCNKA, TRIM63, ASB7, SLC35E3, TSEN2, MDM2, THRSP, CEP76, TK2, CIDEA, VAV1, TH, ARHGEF19, ZDHHC18, BEGAIN, ECEL1, SELENOS, SPOCD1, GABRG3, NMUR1, ALDH1A3, EXTL1, EPYC, NAPG, TRH, APCDD1, MED4, RPL32, FGFR4, MARCKS, PID1, GPN2, NSMCE4A, LINS1, FGR, VEGFA, PSMD2, PELI2, PTMS, FAP, IFT122, RPL27, CAND1, POC1B, MPPE1, AFG3L2, EPHA2, SGMS2, PTPRU, GPN1, ZNF346, ALPI, CCER1, FGFR2, NTRK3, RIMS1, NUP107, LUM, CCT7, CD52, PSMD1, PIEZO2, SDC3, TMCC1, GPR3, EPB41, GNAL, RHO, CHSY1, HSPB7, PTMA, CPM, TRIP12, EID3, LRRK1, WDR11, DLK1, WDTC1, SLC16A14, TMEM40, SRARP, CAND2, EFCAB12, FAM131C, IMPA2, SCLT1, AZIN2, SYNC, NSD1, HADH, ANKRD26, PLXND1, ARID1A, ITM2C, LYZ, TMEM26, TINAGL1, PIGV, KERA, NPPC
Text mining of the figure suggests these Mus musculus genes: Clcnka, Trim63, Asb7, Slc35e3, Tsen2, Mdm2, Thrsp, Cep76, Tk2, Cidea, Vav1, Th, Arhgef19, Zdhhc18, Begain, Ecel1, Selenos, Spocd1, Gabrg3, Nmur1, Aldh1a3, Extl1, Epyc, Napg, Trh, Apcdd1, Med4, Rpl32, Fgfr4, Marcks, Pid1, Gpn2, Nsmce4a, Lins1, Fgr, Vegfa, Psmd2, Peli2, Ptms, Fap, Ift122, Rpl27, Cand1, Poc1b, Mppe1, Afg3l2, Epha2, Sgms2, Ptpru, Gpn1, Alpi, Ccer1, Fgfr2, Ntrk3, Rims1, Nup107, Lum, Cct7, Cd52, Psmd1, Piezo2, Sdc3, Tmcc1, Gpr3, Epb41, Gnal, Rho, Chsy1, Hspb7, Ptma, Cpm, Trip12, Eid3, Lrrk1, Wdr11, Dlk1, Wdtc1, Slc16a14, Tmem40, Srarp, Cand2, Efcab12, Fam131c, Impa2, Sclt1, Azin2, Sync, Nsd1, Hadh, Ankrd26, Plxnd1, Arid1a, Itm2c, Tmem26, Tinagl1, Pigv, Kera, Nppc

Caption: Gene networks analysis for all traits in Holstein cows. Dark circles with and without slash represent candidate genes and associated genes, respectively. Arrows in pink, blue, red and bone color represent co-expression, pathway, physical interactions and shared protein domains, respectively
